Ro 31-8220
Mus musculus, Comparative Toxicogenomics Database, MeSH C064758

Ro 31-8220 results in decreased expression of mRNA:
- Fos, Jun (PMID 11353138)
- Mt1 (PMID 11551972)

Ro 31-8220 results in decreased activity of protein:
- Prkci (PMID 14511371)

Interactions in context:
- Ro 31-8220 inhibits the reaction [FCER1A protein results in increased expression of IL6 mRNA] (PMID 16818790)
- Ro 31-8220 inhibits the reaction [FCER1A protein results in increased expression of TNF mRNA] (PMID 16818790)
- Ro 31-8220 inhibits the reaction [beryllium sulfate results in increased expression of FOS mRNA] (PMID 11568973)
- Ro 31-8220 inhibits the reaction [Cadmium Chloride results in increased expression of FOS mRNA] (PMID 11353138)
- Ro 31-8220 inhibits the reaction [INS1 protein results in increased uptake of Deoxyglucose] (PMID 14511371)
- Ro 31-8220 inhibits the reaction [beryllium sulfate results in increased expression of JUN mRNA] (PMID 11568973)
- Ro 31-8220 inhibits the reaction [Cadmium Chloride results in increased expression of JUN mRNA] (PMID 11353138)
- Ro 31-8220 inhibits the reaction [Tetradecanoylphorbol Acetate results in increased phosphorylation of MAPK1 protein] (PMID 12083801)
- Ro 31-8220 inhibits the reaction [Tetradecanoylphorbol Acetate results in increased phosphorylation of MAPK3 protein] (PMID 12083801)
- Ro 31-8220 inhibits the reaction [Cadmium Chloride results in increased expression of MT1 mRNA] (PMID 11551972)
- Ro 31-8220 inhibits the reaction [zinc chloride results in increased expression of MT1 mRNA] (PMID 11551972)
- Ro 31-8220 inhibits the reaction [deoxynivalenol results in increased expression of NOS2 protein] (PMID 32416088)
- Ro 31-8220 inhibits the reaction [deoxynivalenol affects the localization of PRKCA protein] (PMID 32416088)
- Ro 31-8220 inhibits the reaction [deoxynivalenol affects the localization of PRKCE protein] (PMID 32416088)
- Ro 31-8220 inhibits the reaction [deoxynivalenol affects the localization of PRKCG protein] (PMID 32416088)
- Ro 31-8220 inhibits the reaction [deoxynivalenol results in increased expression of PTGS2 protein] (PMID 32416088)

Effects on cell and tissue processes:
- Ro 31-8220 inhibits the reaction [[Chalcone analog results in increased positive regulation of oxidoreductase activity] which results in increased NAD(P)H dehydrogenase (quinone) activity], in Hepatocytes, Cell Line, Tumor (PMID 31299238)
- [Ro 31-8220 results in increased negative regulation of oxidoreductase activity] which results in decreased NAD(P)H dehydrogenase (quinone) activity, in Hepatocytes, Cell Line, Tumor (PMID 31299238)
- Ro 31-8220 results in increased negative regulation of oxidoreductase activity, in Hepatocytes, Cell Line, Tumor (PMID 31299238)
- Ro 31-8220 inhibits the reaction [EDN1 protein results in increased neuron projection development], in Ganglia, Spinal, Neurons, Cells, Cultured (PMID 28700113)
- Ro 31-8220 inhibits the reaction [EDN3 protein results in increased neuron projection development], in Ganglia, Spinal, Neurons, Cells, Cultured (PMID 28700113)
- Ro 31-8220 inhibits the reaction [Chalcone analog results in increased positive regulation of oxidoreductase activity], in Hepatocytes, Cell Line, Tumor (PMID 31299238)
